geranylgeranyl bacteriochlorophyllide b (cpd31745) in ModelSEED biochemistry

formula C55H65MgN4O6, charge -1, mass 902.447; SMILES C/C=c1/c2[n]3->[Mg]45<-[N]6=C(C=c7c(C)c(C(C)=O)c([n]74)=Cc3[c-]1C)[C@@H](C)[C@H](CCC(=O)OC/C=C(\C)CC/C=C(\C)CC/C=C(\C)CCC=C(C)C)C6=C1c3c(c(C)c([n]35)C=2)C(=O)C1C(=O)OC

MetaCyc CPD-18890

Formed in:
- H+ + Geranylgeranyl diphosphate + bacteriochlorophyllide b <=> PPi + geranylgeranyl bacteriochlorophyllide b (rxn40990)
- 3 NADP + Bacterio-chlorophyll b <=> 3 NADPH + 4 H+ + geranylgeranyl bacteriochlorophyllide b (rxn42443)
- NADP + dihydrogeranylgeranyl bacteriochlorophyllide b <=> NADPH + H+ + geranylgeranyl bacteriochlorophyllide b (rxn46635)